A lipid-related gene of Macaca mulatta (LIPID MAPS Proteome Database).

Similarity: Contains SAM (sterile alpha motif) domain.
KEGG pathways: B cell receptor signaling pathway; Fc gamma R-mediated phagocytosis; Inositol phosphate metabolism; Insulin signaling pathway; Phosphatidylinositol signaling system
GO process: actin filament organization (IEA); endochondral ossification (IEA); endocytosis (IEA); glucose metabolic process (IEA); negative regulation of cell proliferation (IEA); negative regulation of gene expression (IEA); phosphatidylinositol biosynthetic process (IEA); phosphatidylinositol dephosphorylation (IEA); post-embryonic development (IEA); response to insulin (IEA); ruffle assembly (IEA)
GO component: Golgi apparatus (IEA); plasma membrane (IEA)
Domains: Endonuclease/exonuclease/phosphatase; Inositol polyphosphate-related phosphatase; SH2 domain; Sterile alpha motif domain; Sterile alpha motif, type 1; Sterile alpha motif/pointed domain

This is INPPL1, inositol polyphosphate phosphatase-like 1 (Macaca mulatta).